A compound

## Properties
- Formula: C13H11ClN4O6S
- Exact mass: 386.0088
- Mol weight: 386.77

## Classification
- Pesticides > Pesticides > Herbicides > Sulfonylurea herbicides

The compound described above: Chlorimuron
KEGG compound C18777

## Cross-references
- CAS: 99283-00-8
- PubChem: 124489451
- ChEBI: 81953
- PDB-CCD: IJC[PDBj]
